# ProstaglandinE2 (made or released through PTGES3)
Organism: Homo sapiens

Receptors in cell-cell communication lists:
- PTGER1 (Prostaglandin E2 receptor EP1 subtype): listed by CellPhoneDB v5; Signaling by Prostaglandin; ligand-receptor
- PTGER2 (Prostaglandin E2 receptor EP2 subtype): listed by CellPhoneDB v5; Signaling by Prostaglandin; ligand-receptor
- PTGER3 (Prostaglandin E2 receptor EP3 subtype): listed by CellPhoneDB v5; Signaling by Prostaglandin; ligand-receptor
- PTGER4 (Prostaglandin E2 receptor EP4 subtype): listed by CellPhoneDB v5; Signaling by Prostaglandin; ligand-receptor